Organism: Homo sapiens
Source: PhosphoSitePlus regulatory sites

Modified sites with a known effect (3):
- S12 phosphorylation: RPPPARLsGVMVPAP | function: molecular association, regulation; intracellular localization | protein binding: PLK1 (induced) | note: associates with midbody, | PMID 25666058
- S77 phosphorylation: QVENLASsLQLITEC | function: protein degradation; ubiquitination | process: cell cycle regulation | note: required for cytokinesis | PMID 21857149
- T82 phosphorylation: ASSLQLItECFRCLR | function: protein degradation; ubiquitination | process: cell cycle regulation | note: required for cytokinesis | PMID 21857149

Protein: ATXN10 (ataxin 10)
Protein type: Cell development/differentiation
UniProt: Q9UBB4
